UMP biosynthesis via de novo pathway in Bordetella parapertussis (strain 12822 / ATCC BAA-587 / NCTC 13253)

Class: Pyrimidine metabolism

Sub-pathway: (S)-dihydroorotate from bicarbonate
Step 2 of 3: Aspartate carbamoyltransferase catalytic subunit, gene pyrB (BPP3930), UniProt Q7W3U7, EC 2.1.3.2
  carbamoyl phosphate + L-aspartate = N-carbamoyl-L-aspartate + phosphate + H(+) [RHEA:20013]
  Function: Catalyzes the condensation of carbamoyl phosphate and aspartate to form carbamoyl aspartate and inorganic phosphate, the committed step in the de novo pyrimidine nucleotide biosynthesis pathway.
  Evidence for the pathway: by sequence model

Sub-pathway: orotate from (S)-dihydroorotate (quinone route)
Step 1 of 1: Dihydroorotate dehydrogenase (quinone), gene pyrD (BPP3540), UniProt Q7W4W6, EC 1.3.5.2
  (S)-dihydroorotate + a quinone = orotate + a quinol [RHEA:30187]
  Cofactors: FMN
  Location: Cell membrane; Peripheral membrane protein
  Function: Catalyzes the conversion of dihydroorotate to orotate with quinone as electron acceptor.
  Evidence for the pathway: by sequence model

Sub-pathway: UMP from orotate
Step 1 of 2: Orotate phosphoribosyltransferase, gene pyrE (BPP4060), UniProt Q7W3H5, EC 2.4.2.10
  orotidine 5'-phosphate + diphosphate = orotate + 5-phospho-alpha-D-ribose 1-diphosphate [RHEA:10380]
  Cofactors: Mg(2+)
  Function: Catalyzes the transfer of a ribosyl phosphate group from 5-phosphoribose 1-diphosphate to orotate, leading to the formation of orotidine monophosphate (OMP).
  Evidence for the pathway: by sequence model
Step 2 of 2: Orotidine 5'-phosphate decarboxylase, gene pyrF (BPP0863), UniProt Q7W138, EC 4.1.1.23
  orotidine 5'-phosphate + H(+) = UMP + CO2 [RHEA:11596]
  Evidence for the pathway: by sequence model
